Candidate Homo sapiens genes, from OCR of the figure and alias matching: DMRT1, AMH, SOX9, CYP19A1, FOXL2, FOXI2
Candidate Mus musculus genes, from OCR of the figure and alias matching: Dmrt1, Amh, Sox9, Cyp19a1, Foxl2, Foxi2

Caption: General schematic diagram of molecular players involved in sex differentiation of gonochoristic teleost with genetic sex determination. Note that this represents a “typical” sex-differentiation pathway, while large-scale variations exist with respect to timing and sexual dimorphism of expression, as well as regulatory mechanisms. MPF, male producing/promoting factors, including androgens, estrogen receptor antagonists, aromatase inhibitors, male producing temperature, etc. FPF, female producing/promoting factors, including estrogens, androgen receptor antagonists, female producing temperature, etc. Upward/downward arrows indicate the expression of specific gene is upregulated/downregulated, respectively. Arrows pointing to specific gene indicate that the expression is upregulated. Inhibiting symbols pointing to specific gene indicate that the expression is downregulated. Data refer to ; ; , ); ; ; ; ; ; ; and .
Paper: Effects of Temperature on the Expression of Two Ovarian Differentiation-Related Genes foxl2 and cyp19a1a. Zhi-Gang Shen, et al. Front Physiol. 2018;9:1208. PMC6190877, F1
Pathway figure: General schematic diagram of molecular players involved in sex differentiation of gonochoristic teleost with genetic sex determination
